Transport systems of one family in the Transporter Classification Database (Putative transport proteins).

has been moved to 1.N.6.1.2

Name of this entry: The Mitochondrial Inner/Outer Membrane Fusion (MMF) Family (TC 9.B.25).